EC 1.13.11.53: acireductone dioxygenase (Ni2+-requiring) (BRENDA) (part 2 of 2)
Reaction: 1,2-dihydroxy-5-(methylsulfanyl)pent-1-en-3-one + O2 = 3-(methylsulfanyl)propanoate + formate + CO

Purification:
- DEAE cellulose column chromatography and Phenyl-Sepharose column chromatography; Oryza sativa [Sauter 2005]
- partial; Solanum tuberosum [Kim 2008]
- recombinant; Klebsiella pneumoniae [Dai 1999]
- Superdex 200 column chromatography and nickel-chelating resin column chromatography; Mus musculus [Xu Q.; Schwarzenbacher R.; Krishna SS.; McMullan D.; Agarwalla S.; Quijano K.; Abdubek P.; Ambing E.; Axelrod H.; Biorac T.; Canaves JM.; Chiu HJ.; Elsliger MA.; Grittini C.; Grzechnik SK.; DiDonato M.; Hale J.; Hampton E.; Han GW.; Haugen J.; Hornsby M.; Jaroszewski L.; Klock H.E.; Knuth MW.; Koesema E.; Kreusch A.; Kuhn P.; Miller M.D.; Moy K.; Nigoghossian E.; Paulsen J.; Reyes R.; Rife C.; Spraggon G.; Stevens RC.; van den Bedem H.; Velasquez J.; White A.; Wolf G.; Hodgson K.O.; Wooley J.; Deacon A.M.; Godzik A.; Lesley SA.; Wilson I.A. 2006]

Renaturation:
- unfolded using 8 mM urea and refolded in the presence of 20 mM Ni2+; Oryza sativa [Sauter 2005]

Application:
- analysis (detection of one-bond 15N-13Calpha correlations in the vicinity of the paramagnetic Ni2+ via a double-quantum correlation experiment); Klebsiella oxytoca [Pochapsky 2008]
- medicine (the enzyme level positively associates with postoperative recurrence-free survival in patients with hepatocellular carcinoma); Homo sapiens [Chu 2019]

Names used:
- 2-hydroxy-3-keto-5-thiomethylpent-1-ene dioxygenase (ambiguous); Klebsiella pneumoniae [Wray 1993]
- aci-reductone dioxygenase; Homo sapiens [Hirano 2005, Gotoh 2007]
- acidoreductone dioxygenase; Solanum tuberosum [Kim 2008]
- acidoreductone dioxygenase (ambiguous); Klebsiella pneumoniae [Wray 1993]
- acireductone dioxygenase; Klebsiella oxytoca [Allpress 2013]
- acireductone dioxygenase 1; Homo sapiens [Bae 2020, Chu 2019]
- ADI1; Saccharomyces cerevisiae, Homo sapiens [Zer 2005, Gotoh 2007, Cheng 2009, Deshpande 2017, Bae 2020, Chu 2019]
- ARD; Klebsiella pneumoniae, Klebsiella sp., Solanum tuberosum, Klebsiella oxytoca, Homo sapiens, Mus musculus [Dai 2001, Al-Mjeni 2002, Szajna 2005, Wray 1993, Pochapsky 2006, Pochapsky 2002, Kim 2008, Allpress 2013, Deshpande 2017, Liu 2020]
- ARD1; Oryza sativa [Sauter 2005]
- human aci-reductone dioxygenase 1; Homo sapiens [Cheng 2009]
- membrane-type 1 matrix metalloproteinase cytoplasmic tail binding protein-1 (MTCBP-1); Homo sapiens [Hirano 2005]
- MTCBP1; Homo sapiens [Chu 2019]
- MtnD; Klebsiella oxytoca [Valdez 2014]
- Ni(II)-ARD; Klebsiella sp. [Szajna-Fuller 2007a, Szajna-Fuller 2007b]
- Ni(II)-bound acireductone dioxygenase; Mus musculus [Liu 2020]
- Ni-ARD; Klebsiella pneumoniae, Mus musculus [Raje 2019, Ivan 2018]
- nickel acireductone dioxyegenase; Mus musculus [Ivan 2018]
- nickel acireductone dioxygenase; Klebsiella pneumoniae [Raje 2019]
- Sip-L; Homo sapiens [Chu 2019]

Organism:
- ATCC 8724; Klebsiella sp. [Pochapsky 2006]

References:
[Dai 2001] Dai, Y.; Pochapsky, T.C.; Abeles, R.H. Mechanistic studies of two dioxygenases in the methionine salvage pathway of Klebsiella pneumoniae (2001), Biochemistry, 40, 6379-6387.
[Al-Mjeni 2002] Al-Mjeni, F.; Ju, T.; Pochapsky, T.C.; Maroney, M.J. XAS investigation of the structure and function of Ni in acireductone dioxygenase (2002), Biochemistry, 41, 6761-6769.
[Szajna 2005] Szajna, E.; Arif, A.M.; Berreau, L.M. Aliphatic carbon-carbon bond cleavage reactivity of a mononuclear Ni(II) cis-beta-keto-enolate complex in the presence of base and O2: a model reaction for acireductone dioxygenase (ARD) (2005), J. Am. Chem. Soc., 127, 17186-17187.
[Wray 1993] Wray, J.W.; Abeles, R.H. A bacterial enzyme that catalyzes formation of carbon monoxide (1993), J. Biol. Chem., 268, 21466-21469.
[Dai 1999] Dai, Y.; Wensink, P.C.; Abeles, R.H. One protein, two enzymes (1999), J. Biol. Chem., 274, 1193-1195.
[Zer 2005] Zer, C.; Chanfreau, G. Regulation and surveillance of normal and 3'-extended forms of the yeast acireductone dioxygenase mRNA by RNase III cleavage and exonucleolytic degradation (2005), J. Biol. Chem., 280, 28997-29003.
[Pochapsky 2006] Pochapsky, T.C.; Pochapsky, S.S.; Ju, T.; Hoefler, C.; Liang, J. A refined model for the structure of acireductone dioxygenase from Klebsiella ATCC 8724 incorporating residual dipolar couplings (2006), J. Biomol. NMR, 34, 117-127.
[Pochapsky 2002] Pochapsky, T.C.; Pochapsky, S.S.; Ju, T.; Mo, H.; Al-Mjeni, F.; Maroney, M.J. Modeling and experiment yields the structure of acireductone dioxygenase from Klebsiella pneumoniae (2002), Nat. Struct. Biol., 9, 966-972.
[Sauter 2005] Sauter, M.; Lorbiecke, R.; Ouyang, B.; Pochapsky, T.C.; Rzewuski, G. The immediate-early ethylene response gene OsARD1 encodes an acireductone dioxygenase involved in recycling of the ethylene precursor S-adenosylmethionine (2005), Plant J., 44, 718-729.
[Hirano 2005] Hirano, W.; Gotoh, I.; Uekita, T.; Seiki, M. Membrane-type 1 matrix metalloproteinase cytoplasmic tail binding protein-1 (MTCBP-1) acts as an eukaryotic aci-reductone dioxygenase (ARD) in the methionine salvage pathway (2005), Genes Cells, 10, 565-574.
[Gotoh 2007] Gotoh, I.; Uekita, T.; Seiki, M. Regulated nucleo-cytoplasmic shuttling of human aci-reductone dioxygenase (hADI1) and its potential role in mRNA processing (2007), Genes Cells, 12, 105-117.
[Szajna-Fuller 2007a] Szajna-Fuller, E.; Chambers, B.M.; Arif, A.M.; Berreau, L.M. Carboxylate coordination chemistry of a mononuclear Ni(II) center in a hydrophobic or hydrogen bond donor secondary environment: Relevance to acireductone dioxygenase (2007), Inorg. Chem., 46, 5486-5498.
[Szajna-Fuller 2007b] Szajna-Fuller, E.; Rudzka, K.; Arif, A.M.; Berreau, L.M. Acireductone dioxygenase-(ARD-) type reactivity of a nickel(II) complex having monoanionic coordination of a model substrate: Product identification and comparisons to unreactive analogues (2007), Inorg. Chem., 46, 5499-5507.
[Xu Q.; Schwarzenbacher R.; Krishna SS.; McMullan D.; Agarwalla S.; Quijano K.; Abdubek P.; Ambing E.; Axelrod H.; Biorac T.; Canaves JM.; Chiu HJ.; Elsliger MA.; Grittini C.; Grzechnik SK.; DiDonato M.; Hale J.; Hampton E.; Han GW.; Haugen J.; Hornsby M.; Jaroszewski L.; Klock H.E.; Knuth MW.; Koesema E.; Kreusch A.; Kuhn P.; Miller M.D.; Moy K.; Nigoghossian E.; Paulsen J.; Reyes R.; Rife C.; Spraggon G.; Stevens RC.; van den Bedem H.; Velasquez J.; White A.; Wolf G.; Hodgson K.O.; Wooley J.; Deacon A.M.; Godzik A.; Lesley SA.; Wilson I.A. 2006] Xu Q.; Schwarzenbacher R.; Krishna SS.; McMullan D.; Agarwalla S.; Quijano K.; Abdubek P.; Ambing E.; Axelrod H.; Biorac T.; Canaves JM.; Chiu HJ.; Elsliger MA.; Grittini C.; Grzechnik SK.; DiDonato M.; Hale J.; Hampton E.; Han GW.; Haugen J.; Hornsby M.; Jaroszewski L.; Klock H.E.; Knuth MW.; Koesema E.; Kreusch A.; Kuhn P.; Miller M.D.; Moy K.; Nigoghossian E.; Paulsen J.; Reyes R.; Rife C.; Spraggon G.; Stevens RC.; van den Bedem H.; Velasquez J.; White A.; Wolf G.; Hodgson K.O.; Wooley J.; Deacon A.M.; Godzik A.; Lesley SA.; Wilson I.A. Crystal structure of acireductone dioxygenase (ARD) from Mus musculus at 2.06 A resolution (2006), Proteins, 64, 808-813.
[Pochapsky 2008] Pochapsky, S.S.; Sunshine, J.C.; Pochapsky, T.C. Completing the circuit: direct-observe 13C,15N double-quantum spectroscopy permits sequential resonance assignments near a paramagnetic center in acireductone dioxygenase (2008), J. Am. Chem. Soc., 130, 2156-2157.
[Cheng 2009] Cheng, J.C.; Yeh, Y.J.; Pai, L.M.; Chang, M.L.; Yeh, C.T. 293 cells over-expressing human ADI1 and CD81 are permissive for serum-derived hepatitis C virus infection (2009), J. Med. Virol., 81, 1560-1568.
[Kim 2008] Kim, J.H.; Kim, H.S.; Lee, Y.H.; Kim, Y.S.; Oh, H.W.; Joung, H.; Chae, S.K.; Suh, K.H.; Jeon, J.H. Polyamine biosynthesis regulated by StARD expression plays an important role in potato wound periderm formation (2008), Plant Cell Physiol., 49, 1627-1632.
[Allpress 2013] Allpress, C.J.; Grubel, K.; Szajna-Fuller, E.; Arif, A.M.; Berreau, L.M. Regioselective aliphatic carbon-carbon bond cleavage by a model system of relevance to iron-containing acireductone dioxygenase (2013), J. Am. Chem. Soc., 135, 659-668.
[Valdez 2014] Valdez, C.; Gallup, N.; Alexandrova, A. Co2+ acireductone dioxygenase Fe2+ mechanism, Ni2+ mechanism, or something else? (2014), Chem. Phys. Lett., 604, 77-82 .
[Deshpande 2017] Deshpande, A.R.; Pochapsky, T.C.; Petsko, G.A.; Ringe, D. Dual chemistry catalyzed by human acireductone dioxygenase (2017), Protein Eng. Des. Sel., 30, 197-204 .
[Liu 2020] Liu, X.; Garber, A.; Ryan, J.; Deshpande, A.; Ringe, D.; Pochapsky, T.C. A model for the solution structure of human Fe(II)-bound acireductone dioxygenase and interactions with the regulatory domain of matrix metalloproteinase I (MMP-I) (2020), Biochemistry, 59, 4238-4249 .
[Bae 2020] Bae, D.H.; Lane, D.J.R.; Siafakas, A.R.; Sutak, R.; Paluncic, J.; Huang, M.L.H.; Jansson, P.J.; Rahmanto, Y.S.; Richardson, D.R. Acireductone dioxygenase 1 (ADI1) is regulated by cellular iron by a mechanism involving the iron chaperone, PCBP1, with PCBP2 acting as a potential co-chaperone (2020), Biochim. Biophys. Acta Mol. Basis Dis., 1866, 165844 .
[Chu 2019] Chu, Y.D.; Lai, H.Y.; Pai, L.M.; Huang, Y.H.; Lin, Y.H.; Liang, K.H.; Yeh, C.T. The methionine salvage pathway-involving ADI1 inhibits hepatoma growth by epigenetically altering genes expression via elevating S-adenosylmethionine (2019), Cell Death Dis., 10, 240 .
[Raje 2019] Raje, S.; Mani, K.; Kandasamy, P.; Butcher, R.J.; Angamuthu, R. Bioinspired oxidative cleavage of aliphatic C-C bonds utilizing aerial oxygen by nickel acireductone dioxygenase mimics (2019), Eur. J. Inorg. Chem., 2019, 2164-2167 .
[Ivan 2018] Ivan, D.A.; Gremillion, A.J.; Sanchez, A.; Sanchez, S.; Lynch, V.M.; Toledo, S.A. The first structural model for the resting state of the active site of nickel acireductone dioxygenase (Ni-ARD) (2018), Inorg. Chem. Commun., 89, 37-40 .